C1S mutation
KEGG variant 716v1, Homo sapiens
Type: Loss of function
Gene: C1S  complement C1s

Variations:
- mutations; OmimVar: 120580

Networks:
- Complement cascade (nt06513)

Diseases:
- Classic complement pathway component defects (H00102)
- Ehlers-Danlos syndrome periodontal type (H02240)

References:
- Kumar A et al. Current perspectives on primary immunodeficiency diseases. Clin Dev Immunol 13:223-59 (2006) doi:10.1080/17402520600800705
- Malfait F et al. The Ehlers-Danlos syndromes. Nat Rev Dis Primers 6:64 (2020) doi:10.1038/s41572-020-0194-9
